choline degradation
Source: HumanCyc, through Pathway Commons. Organism: Homo sapiens.
The pairs below are inferred automatically from reactions and complexes. Any citations are for those, not for the pair itself.

Binary relations derived from the pathway's reactions:
- CHDH catalyses a step that precedes the step catalysed by ALDH7A1 [PMID 12951056, 14429690, 20207735, 23906661].
- acceptor is consumed under control of CHDH [PMID 23906661].
- choline is consumed under control of CHDH [PMID 12951056, 14429690, 15321791, 23906661].
- betaine aldehyde is consumed under control of ALDH7A1 [PMID 20207735].
- acceptor is used to produce betaine aldehyde; hydrogen donor [PMID 423207, 1976062, 8301571, 14004224, 14257634, 15734728].
- choline is used to produce betaine aldehyde [PMID 12951056, 14429690, 15321791]; hydrogen donor [PMID 12951056, 14429690].
- betaine aldehyde is used to produce glycine betaine [PMID 7646513, 10505788, 15321791, 20207735].
- ALDH7A1 controls production of glycine betaine [PMID 20207735].
- CHDH controls production of betaine aldehyde [PMID 12951056, 14429690, 15321791, 23906661]; hydrogen donor [PMID 12951056, 14429690, 23906661].
- acceptor reacts with choline.

Genes (2): ALDH7A1, CHDH
Small molecules (5): acceptor; betaine aldehyde; choline; glycine betaine; hydrogen donor